A human signalling or metabolic network element (an asterisk marks a variant)

Definition
(RSPO+LGR4/5/6)) -| (ZNRF3,RNF43) -| FZD

Steps
1) (RSPO+LGR4/5/6)) ((RSPO1, RSPO2, RSPO3, RSPO4)+(LGR4, LGR5, LGR6)) inhibits (ZNRF3,RNF43).
2) (ZNRF3,RNF43) inhibits FZD (FZD1, FZD2, FZD3, FZD4, FZD5, FZD6, FZD7, FZD8, FZD9, FZD10).

Genes
* RSPO1; R-spondin 1 (GeneID 284654)
* RSPO2; R-spondin 2 (GeneID 340419)
* RSPO3; R-spondin 3 (GeneID 84870)
* RSPO4; R-spondin 4 (GeneID 343637)
* LGR4; leucine rich repeat containing G protein-coupled receptor 4 (GeneID 55366)
* LGR5; leucine rich repeat containing G protein-coupled receptor 5 (GeneID 8549)
* LGR6; leucine rich repeat containing G protein-coupled receptor 6 (GeneID 59352)
* ZNRF3; zinc and ring finger 3 (GeneID 84133)
* RNF43; ring finger protein 43 (GeneID 54894)
* FZD1; frizzled class receptor 1 (GeneID 8321)
* FZD2; frizzled class receptor 2 (GeneID 2535)
* FZD3; frizzled class receptor 3 (GeneID 7976)
* FZD4; frizzled class receptor 4 (GeneID 8322)
* FZD5; frizzled class receptor 5 (GeneID 7855)
* FZD6; frizzled class receptor 6 (GeneID 8323)
* FZD7; frizzled class receptor 7 (GeneID 8324)
* FZD8; frizzled class receptor 8 (GeneID 8325)
* FZD9; frizzled class receptor 9 (GeneID 8326)
* FZD10; frizzled class receptor 10 (GeneID 11211)

The network described above: Wnt signaling modulation, LGR/RSPO
KEGG network element N01440, Homo sapiens
Type: Reference

Network maps
* WNT signaling (nt06505)

Pathways
* Wnt signaling pathway (hsa04310)

References
* Martinez-Gil N et al. Wnt Pathway Extracellular Components and Their Essential Roles in Bone Homeostasis. Genes (Basel) 13:138 (2022) PMID:35052478
* Doherty L and Sanjay A. LGRs in Skeletal Tissues: An Emerging Role for Wnt-Associated Adult Stem Cell Markers in Bone. JBMR Plus 4:e10380 (2020) PMID:32666024
